Automatic matches of the figure's words to Homo sapiens gene names (unchecked): APCS, CD1D, ICOS, CD28, CD40, APC

Caption: (a) Some iNKT cell hybridomas and clones can readily be activated by CD1d-expressing APCs. During steady state, some self-antigens, depicted as x (in red), are loaded into CD1d molecules in the ER/secretion pathway and other self-antigens, depicted as y (in blue), are loaded into CD1d in the endosomes/lysosomes with the help of lipid transfer proteins (depicted as green circles), and both are presented by CD1d molecules at the surface of APCs. (b) A combination of pro-inflammatory cytokines (IL-12, type I interferons) and recognition of self-antigen(s) can trigger an iNKT cell response. (c) Upregulation of co-stimulatory molecules at the surface of activated APCs helps triggering the response of iNKT cells toward self-antigen(s) presented by CD1d. (d) Under certain conditions, CD1d molecules might aggregate within lipid rafts at the surface of the APCs and trigger a response by iNKT cells. (e) Following activation, high affinity agonist self-antigen(s), depicted as z (in green), are generated and loaded onto CD1d in the lysosomes of APCs with the help of lipid transfer proteins and replace otherwise weakly stimulatory self-antigen(s), x and y, that are usually presented by CD1d at steady state. Of course, these various possibilities to induce an iNKT cell response against “self” are not mutually exclusive.
Paper: iNKT cell autoreactivity: what is “self” and how is it recognized?. Laurent Gapin. Nat Rev Immunol. ;10(4):272-277. PMC3070484, F1
Pathway figure: iNKT cell autoreactivity: what is “self” and how is it recognized?
